Organism: Homo sapiens
Source: CORUM
Cell line: human blood serum
Purification: affinity chromatography technology; mass spectrometry studies of complexes
Reference: PMID 34639003

Subunits (2):
- LGALS3BP (galectin 3 binding protein): Galectin-3-binding protein
- BCHE (butyrylcholinesterase): Cholinesterase

Complex: BCHE-LGALS3BP complex
Butyrylcholinesterase (BChE), an enzyme existing mainly as a glycosylated soluble tetramer, plays an important role in the metabolism of many drugs. BChE interacts with a number of proteins in the human serum.
Functions: cholinesterase activity
Drugs: Tacrine was withdrawn from the market in 2013 due to its hepatotoxicity (PMID: 31311169).
